Nav1.8 voltage-gated sodium channel complex, SCN3B-SCN4B variant
Organism: Homo sapiens
Complex Portal accession: CPX-8683
Assembly: Heterotrimer

Voltage-gated sodium (Nav) channel required for the initiation and transmission of electrical impulses and carries Na+ inward across an excitable membrane. SCN10A channels are found primarily in the central nervous system.

Properties: The heterotrimeric channel consists of a single pore-forming alpha subunit, a non-covalently linked beta1 or beta3 subunit, and a covalently disulfide-linked beta2 or beta4 subunit. The alpha-subunit has 24 transmembrane segments organized into four domains, each of which contains 6 segments (S1−S6). The first four segments (S1−S4) of each domain form the voltage-sensor domain, and S5, S6 and the pore-loop between them form the central pore through which Na+ ions travel down their electrochemical gradient..The intracellular ends of the four pore-lining S6 helices form an activation gate at the intracellular surface of the membrane whilst the loop connecting domains III and IV forms an inactivation gate.

Gene Ontology: voltage-gated sodium channel complex (GO:0001518); membrane depolarization during action potential (GO:0086010); voltage-gated sodium channel activity (GO:0005248)

Components:
1. SCN4B (Sodium channel regulatory subunit beta-4, UniProt Q8IWT1), 1 copy
2. SCN3B (Sodium channel regulatory subunit beta-3, UniProt Q9NY72), 1 copy
3. SCN10A (Sodium channel protein type 10 subunit alpha, UniProt Q9Y5Y9), 1 copy

Disease: Any familial episodic pain syndrome in which the cause of the disease is a mutation in the SCN10A gene [MONDO:0014246].
Rhea reactions: RHEA:34963
Reactome: R-HSA-443632
Evidence: biological system reconstruction evidence based on paralogy evidence used in manual assertion (ECO:0005546)
References: PMID 22473783, PMID 22992729